Automatic matches of the figure's words to Homo sapiens gene names (unchecked): RAD18, ATM, WRN, PCNA

Caption: WRN participates in the regulation of PCNA mono-ubiquitination and subsequent TLS through interaction with PCNA. WRN is phosphorylated by ATM/NBS1 in response to DNA damage and this phosphorylation leads to a degradation of WRN. PCNA is released from WRN complex following WRN degradation and then could be mono-ubiquitinated by Rad18/Rad6. Mono-ubiquitination of PCNA activates translesion DNA synthesis.
Paper: WRN participates in translesion synthesis pathway through interaction with NBS1. Junya Kobayashi, et al. Mech Ageing Dev. ;131(6):436-444. PMC2911442, F5
Pathway figure: WRN participates in the regulation of PCNA mono-ubiquitination and subsequent TLS through interaction with PCNA
